A KEGG ortholog group

## Reactions catalysed
- Ethylene + Oxygen + NADH + H+ <=> Ethylene oxide + NAD+ + H2O (R05444)
- Vinyl chloride + NADH + H+ + Oxygen <=> Chloroethylene oxide + NAD+ + H2O (R11901)

## Pathways
- Chloroalkane and chloroalkene degradation (map00625)
- Metabolic pathways (map01100)
- Microbial metabolism in diverse environments (map01120)

This ortholog is alkene monooxygenase reductase.
KEGG ortholog K22356
Symbol: etnD

## Cross-references
- COG: COG0543 COG0633

## References
- Coleman NV and Spain JC. Epoxyalkane: coenzyme M transferase in the ethene and vinyl chloride biodegradation pathways of mycobacterium strain JS60. J Bacteriol 185:5536-45 (2003) doi:10.1128/JB.185.18.5536-5545.2003
